A KEGG ortholog group

Pathways
  Neuroactive ligand-receptor interaction (map04080)

Functional classification
  KEGG Orthology (KO) > Brite Hierarchies > Protein families: signaling and cellular processes > G protein-coupled receptors
  G protein-coupled receptors > Rhodopsin family > Peptide > Bombesin

Name of this ortholog: bombesin receptor subtype-3
KEGG ortholog K04170
Symbol: BRS3

Genes in model organisms
  Homo sapiens (human): BRS3
  Mus musculus (house mouse): Brs3
  Drosophila melanogaster (fruit fly): CCHa2-R, CCHa1-R
  Rattus norvegicus (rat): Brs3

Cross-references
  GO: 0004946

References
  Gorbulev V et al. Organization and chromosomal localization of the gene for the human bombesin receptor subtype expressed in pregnant uterus. FEBS Lett 340:260-4 (1994) PMID:8131855
